# trans-tetradec-2-enoyl-CoA
Type: small molecule
Organism: Homo sapiens
Identifier: CHEBI:27721

Targets:
trans-tetradec-2-enoyl-CoA (small molecule) up-regulates the quantity of (S)-3-hydroxytetradecanoyl-CoA (small molecule) as its precursor. PMID 29551309